# DASH complex subunit SPC19
KEGG ortholog K11572
Symbol: SPC19

Genes in model organisms
* Saccharomyces cerevisiae (budding yeast): SPC19
* Schizosaccharomyces pombe (fission yeast): spc19
